MNXR97860: Enoyl-[acyl-carrier-protein] reductase (NADPH) (n-C18:0)

Reaction: Octadecanoyl-ACP (n-C18:0ACP) (MNXM3075) + NADP(+) (MNXM5) = (2E)-Octadecenoyl-[acp] (MNXM728718) + NADPH (MNXM738702)
Not balanced or not checked.
Compounds:
- Octadecanoyl-ACP (n-C18:0ACP) (MNXM3075; biggM:ocdcaACP), C29H55N2O8PS*, charge -1, SMILES [*]OP(=O)([O-])OCC(C)(C)C(O)C(=O)NCCC(=O)NCCSC(=O)CCCCCCCCCCCCCCCCC
- NADP(+) (MNXM5; chebi:58349), C21H25N7O17P3, charge -3, SMILES NC(=O)C1=CC=C[N+]([C@@H]2O[C@H](COP(=O)([O-])OP(=O)([O-])OC[C@H]3O[C@@H](N4C=NC5=C4N=CN=C5N)[C@H](OP(=O)([O-])[O-])[C@@H]3O)[C@@H](O)[C@H]2O)=C1
- (2E)-Octadecenoyl-[acp] (MNXM728718; chebi:80388), C18H33OS*, charge 0, SMILES [*]SC(=O)/C=C/CCCCCCCCCCCCCCC
- NADPH (MNXM738702; chebi:57783), C21H26N7O17P3, charge -4, SMILES NC(=O)C1=CN([C@@H]2O[C@H](COP(=O)([O-])OP(=O)([O-])OC[C@H]3O[C@@H](N4C=NC5=C4N=CN=C5N)[C@H](OP(=O)([O-])[O-])[C@@H]3O)[C@@H](O)[C@H]2O)C=CC1
EC numbers: 1.3.1.10 (enoyl-[acyl-carrier-protein] reductase (NADPH, Si-specific))

The same reaction in each source database:
- BiGG EAR180y (Enoyl-[acyl-carrier-protein] reductase (NADPH) (n-C18:0)): Nicotinamide adenine dinucleotide phosphate + Octadecanoyl-ACP (n-C18:0ACP) = H+ + Nicotinamide adenine dinucleotide phosphate - reduced + Trans-octadec-2-enoyl-[acyl-carrier protein]
